Organism: Mus musculus
Source: miRTarBase
Content: experimentally tested microRNA to target interactions; genes are those of the organism named

Weak evidence from HITS-CLIP, PMID 19536157 (1):
- N4bp1 (NEDD4 binding protein 1)

Weak evidence from HITS-CLIP, PMID 21258322 (5):
- Map2k7 (mitogen-activated protein kinase kinase 7)
- Mpv17 (MpV17 mitochondrial inner membrane protein)
- Rnd1 (Rho family GTPase 1)
- Zfp113 (zinc finger protein 113)
- Zyg11b (zyg-ll family member B, cell cycle regulator)

Weak evidence from HITS-CLIP, PMID 23142080 (5):
- Acvr1c (activin A receptor, type IC)
- Ago4 (argonaute RISC catalytic subunit 4)
- Rbm20 (RNA binding motif protein 20)
- Scn2a (sodium channel, voltage-gated, type II, alpha)
- Sik3 (SIK family kinase 3)

Weak evidence from HITS-CLIP, PMID 23597149 (4):
- Luc7l2 (LUC7-like 2 (S. cerevisiae))
- Amotl1 (angiomotin-like 1)
- Jag2 (jagged 2)
- Arpc4 (actin related protein 2/3 complex, subunit 4)

Weak evidence from HITS-CLIP, PMID 25083871 (1):
- Hmgb2 (high mobility group box 2)

microRNA: mmu-miR-1197-3p
